UMP biosynthesis via de novo pathway in Microcystis aeruginosa (strain NIES-843 / IAM M-2473)

Class: Pyrimidine metabolism

Sub-pathway: (S)-dihydroorotate from bicarbonate
Step 2 of 3: Aspartate carbamoyltransferase catalytic subunit, gene pyrB (MAE_40920), UniProt B0JR45, EC 2.1.3.2
  carbamoyl phosphate + L-aspartate = N-carbamoyl-L-aspartate + phosphate + H(+) [RHEA:20013]
  Function: Catalyzes the condensation of carbamoyl phosphate and aspartate to form carbamoyl aspartate and inorganic phosphate, the committed step in the de novo pyrimidine nucleotide biosynthesis pathway.
  Evidence for the pathway: by sequence model
Step 3 of 3: Dihydroorotase, gene pyrC (MAE_08280), UniProt B0JQJ1, EC 3.5.2.3
  (S)-dihydroorotate + H2O = N-carbamoyl-L-aspartate + H(+) [RHEA:24296]
  Cofactors: Zn(2+)
  Evidence for the pathway: by sequence model
